Alliaonoceroid D biosynthetic gene cluster from Aspergillus alliaceus strain CBS 536.65 (MIBiG BGC0003359)

Organism: Aspergillus alliaceus strain CBS 536.65 (NCBI taxon 209559)
Biosynthetic class: terpene, Triterpene (synthases or cyclases alliB, alliS)
Locus: NW_022474693, positions 128036-138909. Evidence linking the locus to the compound: Heterologous expression [doi:10.1038/s41467-024-48771-7]; Correlation of genomic and metabolomic data [doi:10.1038/s41467-024-48771-7]
Annotation: completeness complete, quality questionable.

Compounds
- Alliaonoceroid D: C34H56O5, 543.4128 Da; SMILES CC1(C)[C@H](OC(C)=O)CC[C@@]2(C)[C@@]1([H])[C@@H](OC(C)=O)C[C@]3(C)[C@]2([H])CC[C@]4([H])[C@](CCCC5(C)C)(C)[C@@]5([H])CC[C@@]4(C)O3; structure evidence: NMR [doi:10.1038/s41467-024-48771-7]; X-ray crystallography [doi:10.1038/s41467-024-48771-7]; Mass spectrometry [doi:10.1038/s41467-024-48771-7]; Other (Heterologous Expression) [doi:10.1038/s41467-024-48771-7]

Enzyme order: alliS->alliM, alliB->alliP, alliA => alliaonoceroid D [doi:10.1038/s41467-024-48771-7]

Annotated genes
- alliS (XP_031902717.1): terpene cyclase/mutase family protein
- alliB (XP_031902718.1): Pyr4-family terpene cyclase
- alliM (XP_031902719.1): FAD-dependent monooxygenase
- alliA (XP_031902720.1): acetyltransferase
- alliP (XP_031902716.1): Cytochrome P450 monooxygenase

References: doi:10.1038/s41467-024-48771-7